Pathway: UMP biosynthesis via salvage pathway
Organism: Burkholderia mallei (strain ATCC 23344)

Class: Pyrimidine metabolism

Sub-pathway: UMP from uracil
Step 1 of 1: Uracil phosphoribosyltransferase, gene upp (BMA1883), UniProt Q62IJ1, EC 2.4.2.9
  UMP + diphosphate = 5-phospho-alpha-D-ribose 1-diphosphate + uracil [RHEA:13017]
  Cofactors: Mg(2+)
  Regulation: Allosterically activated by GTP.
  Evidence for the pathway: by sequence model
